CPD-19943 (cpd36698) in ModelSEED biochemistry

formula C7H6O7PR, charge -2; SMILES *CC(=O)C1=C(COP(=O)([O-])[O-])COC1=O

Synonyms: a (4-alkanoyl-5-oxo-2,5-dihydrofuran-3-yl)methyl phosphate; a (4-alkanoyl-5-oxo-2H-furan-3-yl)methyl phosphate

MetaCyc CPD-19943; ChEBI 138603

Formed in:
- CPD-19941 <=> H2O + CPD-19943 (rxn41664)
- NADP + CPD-19944 <=> NADPH + H+ + CPD-19943 (rxn43947)